BioModels MODEL2312220001: Nitin2023- Kinetic model of cellular metabolism

A simplistic numerical model designed to simulate and augment the commercially available real-time, in-vitro, end-point kinetic glycolysis assay with and without pathway-modulating drugs to extend the insight into the cellular metabolism by elucidating the underlying mechanisms leading to the pathway end-product.

Compartments: media (size 1); cell (size 1); mitochondria (size 1)

Species
- Glu_ex [media]: symbol mw3a3264af_63ed_4289_a17a_a14fb9d67eff; initial 20000
- Lac_ex [media]: symbol mw76465d1e_cf23_4b01_8554_20dd288edbd4; initial 0
- Capacity_G [media]: symbol mw9976afeb_93ba_4c1d_9bdf_94e6d36bb310; initial 500; fixed
- Oligo [media]: symbol mwf28b5b41_dded_4f05_85a9_31b845b5a48d; initial 0
- 2DG [media]: symbol mw74dc94dc_3350_40dc_8283_cf793630d973; initial 0
- Glu [cell]: symbol mwb94475cd_d488_489d_b1fc_5b2ae6fb2aca; initial 0
- Pyr [cell]: symbol mwb7c043de_2d90_4ac3_a930_e270f276eaed; initial 0
- Lac [cell]: symbol mwe356ca0b_cefd_47be_b766_6622e329dacf; initial 0
- Capacity_M [cell]: symbol mwfc49f923_6d49_4f3f_8320_a73d67f4dfed; initial 50; fixed
- TCA [mitochondria]: symbol mw7ca0a4aa_496a_48e2_b6e1_3d91d1d32180; initial 0
- OxPP [mitochondria]: symbol mw509c3dcf_ce86_4d27_b3a4_80e5a27d1015; initial 0
- CellComponents [mitochondria]: symbol mw4df8e99a_bf7a_420c_b5b1_725efd98e423; initial 0

Reactions
1. Reaction_1: Glu_ex [media] + Capacity_G [media] => Glu [cell]
   rate = mw87801e69_57d3_4f9e_94a3_5e569275717c * mw3a3264af_63ed_4289_a17a_a14fb9d67eff * (mw9976afeb_93ba_4c1d_9bdf_94e6d36bb310 - mwb94475cd_d488_489d_b1fc_5b2ae6fb2aca)
2. Reaction_2: Glu [cell] <=> Pyr [cell]
   rate = mwa20ebb61_f88a_4d75_a1a5_44757080d22b * mwb94475cd_d488_489d_b1fc_5b2ae6fb2aca * (1 + mwf28b5b41_dded_4f05_85a9_31b845b5a48d * mw6f9651cd_a2e5_4bda_890c_78de9d2687bb - mw74dc94dc_3350_40dc_8283_cf793630d973 * mwfc44780c_d334_419e_bfc8_29d8a8c86b97) - mwba05c394_18fb_44ed_a51c_7c279cc4198c * mwb7c043de_2d90_4ac3_a930_e270f276eaed
3. Reaction_3: Pyr [cell] <=> Lac [cell]
   rate = mw88c3fd4d_0f7b_456a_843e_bd9db83a772d * mwb7c043de_2d90_4ac3_a930_e270f276eaed - mw0a18fb9f_40a6_422a_9972_c7b0caee845c * mwe356ca0b_cefd_47be_b766_6622e329dacf
4. Reaction_4: Lac [cell] <=> Lac_ex [media]
   rate = mw821941cf_d0b3_4be5_a39e_2d6822a9d0f1 * mwe356ca0b_cefd_47be_b766_6622e329dacf - mwb53dbb0f_c236_4112_835e_00df3f6b7d79 * mw76465d1e_cf23_4b01_8554_20dd288edbd4
5. Reaction_5: Pyr [cell] + Capacity_M [cell] <=> TCA [mitochondria]
   rate = mwf80ac3b3_5ba4_44d5_9e6e_9bff6c5e8eca * mwb7c043de_2d90_4ac3_a930_e270f276eaed * (mwfc49f923_6d49_4f3f_8320_a73d67f4dfed - mw7ca0a4aa_496a_48e2_b6e1_3d91d1d32180) - mwb7448ed6_8daf_49ee_82f9_d9a3591b2521 * mw7ca0a4aa_496a_48e2_b6e1_3d91d1d32180
6. Reaction_10: TCA [mitochondria] => OxPP [mitochondria]
   rate = mw531ce9ac_a64c_4d5c_b7cf_1aca089eae62 * mw7ca0a4aa_496a_48e2_b6e1_3d91d1d32180 * (1 - mwf28b5b41_dded_4f05_85a9_31b845b5a48d * mw6f9651cd_a2e5_4bda_890c_78de9d2687bb)
7. Reaction_6: TCA [mitochondria] => CellComponents [mitochondria]
   rate = mwf037e04f_72f5_4e11_bf44_0fe00ef8d117 * mw7ca0a4aa_496a_48e2_b6e1_3d91d1d32180

Parameters
mw87801e69_57d3_4f9e_94a3_5e569275717c (k_in) = 0.00012; mwa20ebb61_f88a_4d75_a1a5_44757080d22b (kf_1) = 1; mw88c3fd4d_0f7b_456a_843e_bd9db83a772d (kf_2) = 1; mw821941cf_d0b3_4be5_a39e_2d6822a9d0f1 (kf_3) = 1; mwf80ac3b3_5ba4_44d5_9e6e_9bff6c5e8eca (kf_4) = 0.1; mwba05c394_18fb_44ed_a51c_7c279cc4198c (kr_1) = 0.01; mw0a18fb9f_40a6_422a_9972_c7b0caee845c (kr_2) = 0.1; mwb7448ed6_8daf_49ee_82f9_d9a3591b2521 (kr_4) = 1; mwb53dbb0f_c236_4112_835e_00df3f6b7d79 (kr_3) = 0.1; mw6f9651cd_a2e5_4bda_890c_78de9d2687bb (i2) = 0.1; mw531ce9ac_a64c_4d5c_b7cf_1aca089eae62 (kf_5) = 1; mwf037e04f_72f5_4e11_bf44_0fe00ef8d117 (kf_6) = 1
mwfc44780c_d334_419e_bfc8_29d8a8c86b97 (i1) = 0.1